Automatic matches of the figure's words to Homo sapiens gene names (unchecked): BCL2, FAS, FASN, TNF, NFKB1, CASP1, CASP2, CASP4, CASP5, CASP6, CASP8, CASP9, CASP10, CASP12, CASP14, CASP3, CASP7, AIFM1, MT1JP, NCAPG2, TNFRSF1B

Caption: Caspase-dependent apoptosis may occur via the intrinsic or extrinsic pathway. The intrinsic pathway is triggered by internal cellular stress or by proapoptotic Bcl-2 proteins, which cause the release of factors such as cytochrome c and apoptosis-inducing factor (AIF) from the mitochondrial intermembrane space. Such factors activate caspase 9, which activates the apoptosome, which further activates caspase 3 or 7. Of note, nitric oxide (NO) is found to upregulate Bcl-2 proteins. IFN-γ-activated macrophages further upregulate nitric oxide synthase, thereby increasing NO and thus proapoptotic Bcl-2 proteins. In contrast, the extrinsic pathway is activated via death receptors, such as Fas or TNF receptor. This activates caspase 8, which further activates caspase 3 or 7. Of note, Mtb may secrete TNF-R2, which can inhibit the TNF receptor
Paper: Host Cell Death and Modulation of Immune Response against Mycobacterium tuberculosis Infection. Annie Vu, et al. Int J Mol Sci. 2024 Jun;25(11). PMC11172987, F3
Pathway figure: Caspase-dependent apoptosis may occur via the intrinsic or extrinsic pathway
